UDP-α-D-glucuronate biosynthesis (from UDP-glucose)

Organism: Homo sapiens
Source: HumanCyc (gene list; steps from MetaCyc)

Identifier: PWY-7346
Synonyms: UDP-α-D-glucuronate biosynthesis (from UDP-glucose); UDP-α-D-glucuronate biosynthesis; UDP-glucuronic acid biosynthesis (from UDP-glucose); UDP-GlcA biosynthesis
Pathway class: UDP-sugar Biosynthesis
Part of: colanic acid building blocks biosynthesis; UDP-D-xylose and UDP-D-glucuronate biosynthesis; L-ascorbate biosynthesis V (euglena, D-galacturonate pathway); superpathway of UDP-glucose-derived O-antigen building blocks biosynthesis
Linked pathways: UDP-α-D-glucose -> UDP-α-D-glucose biosynthesis
Expected taxonomic range: Archaea; Eukaryota; Bacteria

Reactions in order:
1. H2O + 2 NAD+ + UDP-D-glucose => 3 H+ + UDP-α-D-glucuronate + 2 NADH (EC 1.1.1.22; UGD-RXN)
   enzyme: UDP-glucose 6-dehydrogenase, encoded by UGDH

Genes (1): UGDH
